A drug

Properties
Source: Gardenia jasminoides
Component: Geniposide, Geniposidic acid, 10-Acetylgeniposide, Genipin 1-beta-gentiobioside, Gardenoside, Shanzhiside, Gardoside, Scandoside methyl ester, Crocin, p-Oxycinnamic acid derivatives, Genipin, Methyldecacetylasperuloside

Efficacy
Choleretic

The drug described above: Gardenia fruit (JP18)
KEGG drug D06731
Also called: Powdered gardenia fruit (JP18)

Classification
Therapeutic category of drugs in Japan > 5  Crude drugs and Chinese medicine formulations > 51  Crude drugs > 510  Crude drugs > 5100  Crude drugs
Risk category of Japanese OTC drugs > Third-class OTC drugs > Crude drugs > Gardenia fruit
Traditional Chinese Medicine in Japan > Crude drugs > Drugs for clearing heat > Drugs for clearing heat
Traditional Chinese Medicine in Japan > Crude drugs > Drugs for Qi > Sedative drugs
Traditional Chinese Medicine in Japan > Crude drugs > Drugs for external use > Drugs for external use
Crude drugs > Dicot plants: asterids > Rubiaceae (madder family)
Drugs listed in the Japanese Pharmacopoeia > Crude drugs

Comment
Rubiaceae (madder family) Gardenia fruit
Major component: Geniposide
Therapeutic category: 5100
Product: D06731<JP>

Cross-references
PubChem: 47208382
